One subsystem of Curated model of A. baumannii AYE (BioModels MODEL2406250007), a genome-scale metabolic model of Acinetobacter baumannii AYE: 9 reactions and 15 genes.

1. TAM2
   Dodecanoyl-[acp] + FADH2 + O2 <-> Acyl carrier protein + Beta hydroxy dodecanoic acid + FAD  (cytosol)
   Genes: ABAYE_RS10300

2. TAM1
   Dodecanoyl-[acp] + O2 + Rubredoxin reduced <-> Acyl carrier protein + Beta hydroxy dodecanoic acid + Rubredoxin oxidized  (cytosol)
   Genes: ABAYE_RS10300

3. TAM3
   O2 + Rubredoxin reduced + Tetradecanoyl-ACP <-> Acyl carrier protein + Beta hydroxy tetradecanoic acid + Rubredoxin oxidized  (cytosol)
   Genes: ABAYE_RS10300

4. TAM4
   FADH2 + O2 + Tetradecanoyl-ACP <-> Acyl carrier protein + Beta hydroxy tetradecanoic acid + FAD  (cytosol)
   Genes: ABAYE_RS10300

5. Rubredoxin oxidoreductase
   NADH + 2 Rubredoxin oxidized <-> H+ + NAD+ + 2 Rubredoxin reduced  (cytosol)
   Genes: ABAYE_RS05795 or ABAYE_RS13965 or ABAYE_RS14180

6. FDR
   NADPH + Rubredoxin oxidized <-> H+ + NADP+ + Rubredoxin reduced  (cytosol)
   Genes: ABAYE_RS14180

7. TAM5
   Alkane + O2 + Rubredoxin reduced <-> Primary alcohol + Rubredoxin oxidized  (cytosol)
   Genes: ABAYE_RS10300

8. ALCDHYD
   NAD+ + Primary alcohol <-> Aldehyde + NADH  (cytosol)
   Genes: ABAYE_RS04365 or ABAYE_RS07700 or ABAYE_RS07975 or ABAYE_RS09595 or p2ABAYE0004 or p3ABAYE0020 or p3ABAYE0024

9. ALDDHYD
   Aldehyde + NAD+ <-> 0.041 Beta hydroxy dodecanoic acid + 0.015 Decanoic acid + 0.048 Dodecanoic acid + 0.017 Heptadecanoic acid + 0.016 Heptadecenoic acid + 0.281 Hexadecanoic acid + 0.192 Hexadecenoic acid + NADH + 0.008 Octadecanoic acid + 0.375 Octadecenoic acid + 0.003 Pentadecanoic acid + 0.003 Tetradecanoic acid  (cytosol)
   Genes: ABAYE_RS05595 or ABAYE_RS07685 or ABAYE_RS11785 or ABAYE_RS14150

Subsystem: Fatty acid metabolism